N-glycan metabolism in Arabidopsis thaliana (Mouse-ear cress)

Class: Glycan metabolism

Member: Glucosidase 2 subunit beta, gene PSL4 (At5g56360), UniProt Q9FM96
  Location: Endoplasmic reticulum
  Function: Regulatory subunit of glucosidase II (By similarity). Essential for stable accumulation of the receptor EFR that determines the specific perception of bacterial elongation factor Tu (EF-Tu), a potent elicitor of the defense response to pathogen-associated molecular patterns (PAMPs). Required for sustained activation of EFR-mediated signaling, but not receptor FLS2-mediated signaling elicited by the bacterial flagellin flg22.
Member: Probable glucan 1,3-alpha-glucosidase, gene PSL5 (At5g63840), UniProt Q9FN05, EC 3.2.1.84
  Hydrolysis of terminal (1->3)-alpha-D-glucosidic links in (1->3)-alpha-D-glucans.
  Location: Endoplasmic reticulum
